Curated chemical-gene interactions, Comparative Toxicogenomics Database
Organism: organism not stated

The compound binds to protein:
- AR (PMID 25349334)

The compound results in decreased activity of protein:
- SLC22A2 (PMID 37057715)

Compound: 6-hydroxyflavone (MeSH C529356)
